Regulated operon: yfjABCDEF
Species: Bacillus subtilis 168
Database: DBTBS 4.1

Genes
Genes Synonyms Direction Genome position Function COG ID
yfjA
- 889372..889686 COG4842S
yfjB
- 888143..889366

 
yfjC
- 887364..888131

 
yfjD
- 886775..887332

 
yfjE
- 886223..886681

 
yfjF
- 885844..886173 COG1742S

Operon evidence: Northern blotting
Reference: BSORF
Comments: Northern blotting results in BSORF suggest the existence of an internal promoter upstream of yfjC.

Promoters

No Data

Terminator

Terminator sequence Absolute position Position from stop codon Free energy [kcal/mol] Downstream of
CAAAATGGCCTGCTTATGAAGCGGGCCATTTTTGTTTAATCCT
     >>>>>>>>>>   <<<<<<<<<<
885816..885838
6..28
-19.3
yfjF
